MNXR167550: reaction in the MetaNetX namespace

Reaction: H(+) (MNXM1) + 1-(9Z-octadecenoyl)-sn-glycero-3-phosphate (MNXM734215) + choline (MNXM90) = 1-(9Z-octadecenoyl)-sn-glycero-3-phosphocholine (MNXM728252) + H2O (WATER)
Mass and charge balanced.

The same reaction in each source database:
- Rhea 38915: 1-(9Z-octadecenoyl)-sn-glycero-3-phosphocholine + H2O = 1-(9Z-octadecenoyl)-sn-glycero-3-phosphate + choline + H(+)
